Curated chemical-gene interactions, Comparative Toxicogenomics Database
Organism: Mus musculus

Interactions in context:
- the compound inhibits the reaction [INS1 protein results in increased transport of Deoxyglucose] (PMID 2202293)

Compound: acetylaminophenylarsine oxide (MeSH C065413)
